RuMP cycle, oxidative branch of the pentose phosphate pathway and formaldehyde assimilation
Saccharomyces cerevisiae pathway, WikiPathways WP332
Classified as: RuMP pathway of formaldehyde assimilation; pentose phosphate pathway - oxidative phase

The reactions of the oxidative branch of the pentose phosphate pathway occur in the cytosol and are important for generating NADPH through the oxidative reduction of NADP+. NADPH is an important source of the reducing energy required by many enzymes in central biosynthetic pathways. Although there are other biochemical pathways that generate NADPH in yeast, the pentose phosphate pathway is considered the major source of NADPH, and insufficient NADPH probably contributes to the fitness defects seen in mutants of the oxidative branch of the pentose phosphate pathway.

Steps of the pathway (the order is not curated; it follows the arrows of the diagram):
1. formaldehyde + glutathione -> S-hydroxymethylglutathione
2. S-hydroxymethylglutathione + NADH => S-formylglutathione + (NADPH, H⁺) (catalysed by SFA1)
3. S-formylglutathione + H₂O => formate + glutathione (catalysed by S-formylglutathione hydrolase (YJL068C))
4. formate + NAD -> CO₂ + (NADH, H⁺) (catalysed by FDH1)
5. 6-phospho-D-gluconate + NADP => ribulose-5-phosphate + (NADPH, CO₂, H⁺) (catalysed by (GND1, GND2); PMID 1328471, 2269430)
6. ribulose-5-phosphate + formaldehyde => D-arabino-3-Hexulose 6-phosphate
7. D-arabino-3-Hexulose 6-phosphate => fructose-6-phosphate
8. fructose-6-phosphate => glucose-6-phosphate
9. glucose-6-phosphate + NADP => 6-phosphono-D-glucono-lactone + (NADPH, H⁺) (catalysed by ZWF1; PMID 1328471, 15454531, 2269430)
10. 6-phosphono-D-glucono-lactone + H₂O => 6-phospho-D-gluconate (catalysed by (SOL3, SOL4); PMID 1328471, 15454531, 2269430)

Gene products (8): YJL068C, FDH1, SOL3, GND1, SOL4, ZWF1, GND2, SFA1

Small molecules: fructose-6-phosphate, S-hydroxymethylglutathione, NADPH, S-formylglutathione, NADH, D-arabino-3-Hexulose 6-phosphate, CO₂, 6-phosphono-D-glucono-lactone, formaldehyde, H₂O, 6-phospho-D-gluconate, formate, ribulose-5-phosphate, glucose-6-phosphate, glutathione, NAD, NADP, H⁺

Diagram labels: All metabolites in pink circle are part of the "Oxidative Branch of the Pentose Phosphate Pathway"
References:
- Sinha A et al. (1992) Induction of specific enzymes of the oxidative pentose phosphate pathway by glucono-delta-lactone in Saccharomyces cerevisiae. J Gen Microbiol. PMID 1328471
- Stanford DR et al. (2004) Division of labor among the yeast Sol proteins implicated in tRNA nuclear export and carbohydrate metabolism. Genetics. PMID 15454531
- Nogae I et al. (1990) Isolation and characterization of the ZWF1 gene of Saccharomyces cerevisiae, encoding glucose-6-phosphate dehydrogenase. Gene. PMID 2269430
- Achkor H et al. (2003) Enhanced formaldehyde detoxification by overexpression of glutathione-dependent formaldehyde dehydrogenase from Arabidopsis. Plant Physiol. PMID 12913179
- Grey M et al. (1996) Overexpression of ADH1 confers hyper-resistance to formaldehyde in Saccharomyces cerevisiae. Curr Genet. PMID 8625422
- Degrassi G et al. (1999) Purification and properties of an esterase from the yeast Saccharomyces cerevisiae and identification of the encoding gene. Appl Environ Microbiol. PMID 10427036